Possible Homo sapiens genes, matched automatically to the figure's text: CD86, TNF, NLRP3, GSDMD
Possible Mus musculus genes, matched automatically to the figure's text: Cd86, Tnf, Nlrp3, Gsdmd

Caption: FLaAN/C attenuated inflammatory response by facilitating macrophages/microglia polarization from the M1 phenotype to the M2 phenotype and inhibiting the ROS/NF-κB/NLRP3 signaling pathway, and thus alleviated EAE.
Paper: Novel recombinant protein flagellin A N/C attenuates experimental autoimmune encephalomyelitis by suppressing the ROS/NF-κB/NLRP3 signaling pathway. Li Li, et al. Front Pharmacol. 2022;13:956402. PMC9702353, F8
Pathway figure: Novel recombinant protein flagellin A N/C attenuates experimental autoimmune encephalomyelitis by suppressing the ROS/NFKB/NLRP3 signaling pathway
